Reaction catalysed:
- (S)-lactate = acetaldehyde + formate
Rhea reactions: (S)-lactate = acetaldehyde + formate (RHEA:17909)

This is EC 4.1.2.36, lactate aldolase.
Other names: (S)-lactate acetaldehyde-lyase; lactate synthase
Class: Lyases (EC 4.-.-.-) > Carbon-carbon lyases (EC 4.1.-.-) > Aldehyde-lyases (EC 4.1.2.-)
